# pyocin S5 probable colicin-like toxin (pyoS5, PA0985)

Organism: Pseudomonas aeruginosa PAO1
Location: Extracellular
General function: cytolysis, defense response to Gram-negative bacterium

## Gene Ontology
Component: integral component of membrane
Process: cytolysis; defense response to Gram-negative bacterium